Organism: Homo sapiens
Modification: phosphorylation

Substrates and sites (the sources may list a subunit or partner of the modifying enzyme):
ELMO1: Tyr720 [PhosphoSite, REACH; PMID 26205662]; Tyr724 [PhosphoSite, REACH, RLIMS-P, Sparser; PMID 26205662]
EMD: Tyr19 [PhosphoSite]; Tyr41 [PhosphoSite, phosphoELM]; Tyr59 [HPRD, PhosphoSite, REACH, SIGNOR, Sparser, phosphoELM; PMID 19789182, 24365856, 24609268]; Tyr74 [HPRD, PhosphoSite, REACH, SIGNOR, Sparser, phosphoELM; PMID 19789182, 24365856, 24609268, 25008017, 29684168, 31693005, 32290470]; Tyr85 [HPRD, PhosphoSite, phosphoELM]; Tyr90 [HPRD, PhosphoSite]; Tyr94 [HPRD, PhosphoSite]; Tyr95 [HPRD, PhosphoSite, REACH, SIGNOR, Sparser, phosphoELM; PMID 19789182, 24365856, 24609268, 25008017, 29684168, 31693005, 32290470]; Tyr99 [HPRD, PhosphoSite, phosphoELM]; Tyr105 [HPRD, PhosphoSite, phosphoELM]; Tyr161 [HPRD, PhosphoSite, phosphoELM]; Tyr167 [HPRD, PhosphoSite, REACH, phosphoELM; PMID 24365856]; Tyr181 [PhosphoSite]; Tyr182 [PhosphoSite]
ENG: Tyr612 [PhosphoSite, SIGNOR; PMID 25070888]; Tyr614 [PhosphoSite, SIGNOR; PMID 25070888]
ENO1: Tyr44 [BEL-Large-Corpus, HPRD, KEA, PhosphoSite, SIGNOR, phosphoELM; PMID 15592455, 15951569, 8578591, 96108162, 15212693, 24841372, 7629021]
EPHA2: Tyr594 [REACH, RLIMS-P, SIGNOR, Sparser; PMID 24457997, 26788993]
EPS8: Tyr485 [PhosphoSite]; Tyr525 [PhosphoSite]; Tyr602 [PhosphoSite]; Tyr774 [PhosphoSite]
ERBB2: Tyr877 [PhosphoSite, REACH, Sparser; PMID 11250711, 30884851]
ESR1: Tyr537 [HPRD, KEA, Li2012, PhosphoSite, REACH, RLIMS-P, SIGNOR, Sparser, phosphoELM; PMID 7539106, 22865929, 25275301, 27472465, 30148069, 31015428, 32532126, 33316954, 9500442]
ETS1: Tyr283 [PhosphoSite, REACH; PMID 28474232]
EWSR1: Tyr278 [PhosphoSite]; Tyr284 [PhosphoSite]
EYA3: Tyr67 [PhosphoSite]; Tyr72 [PhosphoSite, REACH; PMID 31847183]; Tyr77 [PhosphoSite]; Tyr90 [PhosphoSite]; Tyr96 [PhosphoSite]; Tyr105 [PhosphoSite]; Tyr108 [PhosphoSite]; Ser138 [PhosphoSite]; Ser157 [PhosphoSite]; Tyr208 [PhosphoSite]; Ser225 [PhosphoSite]; Tyr237 [PhosphoSite]; Tyr325 [PhosphoSite]; Tyr426 [PhosphoSite]; Ser438 [PhosphoSite]; Tyr508 [PhosphoSite]; Tyr532 [PhosphoSite]
EZR: Tyr146 [HPRD, PhosphoSite, REACH, RLIMS-P, SIGNOR, Sparser, phosphoELM; PMID 14504278, 15647376, 18078820, 22397367, 23009217, 24339867, 25231728, 28306714]; Tyr478 [KEA, PhosphoSite, REACH, RLIMS-P, SIGNOR, Sparser, phosphoELM; PMID 15623525, 18078820, 18701134, 21818323, 22262457, 22397367, 23009217, 25231728, 28306714]
FBXO5: Tyr142 [PhosphoSite, SIGNOR; PMID 20717963]
FCGR2A: Tyr288 [Li2012, Reactome, dbPTM; PMID 18083107, 8756631]; Tyr304 [Li2012, Reactome, dbPTM; PMID 8756631]
FCGR2B: Tyr292 [Li2012, dbPTM; PMID 8756631]
FCGR2C: Tyr294 [dbPTM; PMID 8756631]; Tyr310 [dbPTM; PMID 18083107, 8756631]
FCRL3: Tyr650 [PhosphoSite, SIGNOR; PMID 12051764]; Tyr662 [PhosphoSite, SIGNOR; PMID 12051764]; Tyr692 [PhosphoSite, SIGNOR; PMID 12051764]; Tyr722 [PhosphoSite, SIGNOR; PMID 12051764]
FER: Tyr714 [KEA, PhosphoSite; PMID 17570479]
FERMT2: Tyr193 [PhosphoSite, REACH, RLIMS-P, SIGNOR, Sparser; PMID 26037143, 30248333, 32104508]
FGR: Tyr523 [dbPTM; PMID 19369195]
FHIT: Tyr114 [HPRD, KEA, PhosphoSite, REACH, RLIMS-P, SIGNOR, Sparser, dbPTM, phosphoELM; PMID 15835917, 2507541, 15007172, 17142325, 19086848, 19286306, 23947369, 23993961, 29296239]
FHL1: Tyr149 [PhosphoSite, REACH, SIGNOR, Sparser; PMID 29434030]; Tyr272 [PhosphoSite]
FHOD1: Tyr99 [PhosphoSite, REACH, SIGNOR, Sparser; PMID 24331927]
FIP1L1: Tyr110 [PhosphoSite, phosphoELM]
FLOT1: Tyr56 [PhosphoSite, REACH, SIGNOR, Sparser; PMID 26923594, 24983503]; Tyr149 [PhosphoSite, REACH, SIGNOR, Sparser; PMID 26923594, 24983503]
FLT4: Tyr830 [PhosphoSite, SIGNOR, dbPTM; PMID 20431062]; Tyr833 [PhosphoSite, RLIMS-P, SIGNOR, dbPTM; PMID 20431062]; Tyr853 [PhosphoSite, SIGNOR, dbPTM; PMID 20431062]; Tyr1063 [PhosphoSite, SIGNOR, dbPTM, phosphoELM; PMID 20431062, 16076871, 18083107]
FOS: Tyr10 [PhosphoSite]; Tyr30 [PhosphoSite]
FUBP1: Tyr58 [HPRD, PhosphoSite, phosphoELM]; Tyr268 [PhosphoSite]; Tyr625 [HPRD, PhosphoSite]
FUNDC1: Tyr18 [REACH, Reactome, Sparser, dbPTM; PMID 24746696, 24903109, 26258123, 26501336, 27757847, 27995894, 29151277, 29278362, 29370689, 29951054, 30250843, 32244304, 32442087, 32478067, 32630319, 32766245, 32903665, 33391472, 35053316, 22267086]
FUS: Tyr526 [PhosphoSite]
FXN: Tyr118 [PhosphoSite, SIGNOR; PMID 25948553]
G3BP1: Tyr133 [HPRD, PhosphoSite]
G6PD: Tyr112 [PhosphoSite, SIGNOR; PMID 33686238]; Tyr428 [PhosphoSite]; Tyr458 [PhosphoSite]; Tyr507 [PhosphoSite]; Tyr537 [HPRD, PhosphoSite, phosphoELM]
GAB1: Tyr242 [HPRD, NCI-PID, PhosphoSite, RLIMS-P, SIGNOR, phosphoELM; PMID 12941962, 19881549]; Tyr259 [HPRD, NCI-PID, PhosphoSite, RLIMS-P, SIGNOR, phosphoELM; PMID 12941962, 19881549]; Tyr317 [HPRD, NCI-PID, PhosphoSite, SIGNOR, phosphoELM; PMID 12941962, 19881549]; Tyr373 [HPRD, NCI-PID, PhosphoSite, SIGNOR, phosphoELM; PMID 12941962, 19881549]; Tyr627 [PhosphoSite, REACH, SIGNOR; PMID 19881549, 21442024, 26706435]; Tyr657 [HPRD, PhosphoSite, phosphoELM]
GAK: Tyr412 [PhosphoSite, REACH, RLIMS-P, SIGNOR; PMID 28135906]; Tyr1149 [PhosphoSite, REACH, SIGNOR; PMID 28135906]
GAPDH: Tyr42 [BEL-Large-Corpus, HPRD, PhosphoSite, REACH, RLIMS-P; PMID 17488287, 32539222]
GAST: Tyr87 [BEL-Large-Corpus, KEA, phosphoELM; PMID 8578591, 96108162, 15212693]
GIT1: Tyr246 [PhosphoSite, SIGNOR; PMID 24699139]; Tyr284 [PhosphoSite, SIGNOR; PMID 24699139]; Tyr321 [PhosphoSite, Sparser; PMID 20689073]
GJA1: Tyr247 [HPRD, KEA, PhosphoSite, REACH, RLIMS-P, SIGNOR, Sparser, phosphoELM; PMID 11514593, 19901323, 16916748, 21856279, 22342665, 23596415, 24508467, 26706150, 27280719, 28414037, 29587860, 29882937, 30323740]; Tyr265 [HPRD, KEA, PhosphoSite, REACH, RLIMS-P, SIGNOR, Sparser; PMID 11514593, 16916748, 19284610, 21856279, 22342665, 22739962, 23718910, 24508467, 24670366, 28414037, 29587860, 29882937, 30095367, 30323740, 30717267, 32259635]; Tyr313 [PhosphoSite, REACH; PMID 30448479]
GLO1: Tyr136 [SIGNOR; PMID 34838714]
GLRB: Tyr435 [PhosphoSite, SIGNOR; PMID 11882681]
GNAT1: Tyr142 [dbPTM; PMID 11032890]
GRB10: Tyr9 [KEA; PMID 10871840]; Tyr67 [HPRD, KEA, PhosphoSite, SIGNOR, phosphoELM; PMID 10871840]
GRB2: Tyr119 [KEA; PMID 9016807]; Tyr160 [HPRD, KEA, PhosphoSite, REACH, RLIMS-P, SIGNOR; PMID 9016807, 20554525, 26103942]
GRIK2: Tyr590 [PhosphoSite, SIGNOR; PMID 25201974]
GRIN1: Tyr837 [PhosphoSite]; Tyr858 [PhosphoSite]
GRIN2A: Tyr1105 [HPRD, KEA, PhosphoSite, SIGNOR; PMID 10195142]; Tyr1184 [PhosphoSite]; Tyr1267 [HPRD, KEA, PhosphoSite, SIGNOR; PMID 10846184, 10195142]; Tyr1292 [PhosphoSite]; Tyr1325 [PhosphoSite, REACH, SIGNOR, Sparser; PMID 19834457, 26942227, 29063113, 31909296]; Tyr1387 [HPRD, KEA, PhosphoSite, REACH, SIGNOR; PMID 10195142, 26441533]; Tyr1423 [PhosphoSite]
GRIN2B: Tyr1474 [HPRD, KEA, PhosphoSite, REACH, RLIMS-P, SIGNOR, Sparser; PMID 11024032, 11483655, 18184784, 21704719, 22516618, 26515544, 27313535, 28106041, 29042318, 29422059, 30846840, 32140036]
GRK2: Tyr13 [KEA, PhosphoSite, SIGNOR; PMID 16725308]; Tyr86 [KEA, PhosphoSite, SIGNOR; PMID 16725308]; Tyr92 [KEA, PhosphoSite, SIGNOR; PMID 16725308]
GSK3B: Tyr216 [PhosphoSite, REACH; PMID 32046944, 33388549]
GSN: Tyr86 [HPRD, PhosphoSite, dbPTM; PMID 10210201]; Tyr409 [HPRD, PhosphoSite, SIGNOR, dbPTM; PMID 10210201]; Tyr414 [KEA; PMID 10210201]; Tyr465 [HPRD, KEA, PhosphoSite, REACH, RLIMS-P, SIGNOR, Sparser, dbPTM, phosphoELM; PMID 10210201, 25966627, 28280241]; Tyr603 [HPRD, PhosphoSite, SIGNOR, dbPTM; PMID 10210201]; Tyr651 [HPRD, PhosphoSite, SIGNOR, dbPTM; PMID 10210201]
GTF2I: Tyr248 [HPRD, KEA, PhosphoSite, SIGNOR, Sparser, phosphoELM; PMID 11313464, 11373296, 11934902, 9012831, 9837922, 20568114, 22037610]; Tyr249 [PhosphoSite]; Tyr298 [KEA; PMID 11934902, 9837922]; Tyr318 [BEL-Large-Corpus, KEA; PMID 11934902, 17570479, 9837922, 15212693]; Tyr611 [KEA, PhosphoSite; PMID 11934902]; Tyr631 [KEA; PMID 11934902]; Tyr632 [KEA; PMID 11934902]; Tyr652 [HPRD, KEA, PhosphoSite, SIGNOR; PMID 11934902]
GUCY1B1: Tyr192 [PhosphoSite]
HCN2: Tyr476 [RLIMS-P, SIGNOR; PMID 16079136, 26280531]
HCN4: Tyr531 [PhosphoSite, SIGNOR; PMID 17977941]
HCRTR1: Tyr358 [PhosphoSite]
HDAC3: Tyr325 [PhosphoSite, REACH, SIGNOR; PMID 30317579]; Tyr328 [PhosphoSite, SIGNOR; PMID 30317579]; Tyr331 [PhosphoSite, SIGNOR; PMID 30317579]
HIPK2: Tyr361 [PhosphoSite]
HK1: Tyr732 [PhosphoSite, REACH, RLIMS-P, SIGNOR, Sparser; PMID 28054552]
HK2: Tyr686 [PhosphoSite]
HLA-A: Tyr344 [BEL-Large-Corpus, HPRD, PhosphoSite, SIGNOR, phosphoELM; PMID 15212693, 6304688, 6333425]
HLA-B: Tyr344 [HPRD, PhosphoSite; PMID 6304688]
HNF4A: Tyr23 [PhosphoSite, SIGNOR; PMID 22308320]; Tyr286 [PhosphoSite, SIGNOR; PMID 22308320]; Tyr288 [PhosphoSite, SIGNOR; PMID 22308320]
HNRNPK: Tyr72 [HPRD, KEA, PhosphoSite, SIGNOR; PMID 12052863]; Tyr225 [HPRD, KEA, PhosphoSite, SIGNOR; PMID 12052863]; Tyr230 [HPRD, KEA, Li2012, PhosphoSite, SIGNOR, phosphoELM; PMID 12052863]; Tyr234 [HPRD, KEA, PhosphoSite, SIGNOR, phosphoELM; PMID 12052863]; Tyr236 [HPRD, KEA, PhosphoSite, SIGNOR, phosphoELM; PMID 12052863]; Tyr380 [HPRD, KEA, PhosphoSite, SIGNOR, phosphoELM; PMID 12052863]; Tyr458 [PhosphoSite, REACH, Sparser; PMID 21184736]
HRAS: Tyr32 [PhosphoSite, SIGNOR; PMID 25157176]; Tyr64 [PhosphoSite]; Tyr96 [PhosphoSite]
HSP90AA1: Tyr197 [PhosphoSite]
HSP90AB1: Tyr301 [NCI-PID, PhosphoSite, SIGNOR; PMID 17855507]
IGF1R: Tyr973 [HPRD, KEA, PhosphoSite, SIGNOR, phosphoELM; PMID 17016520, 8940173, 8550552]; Tyr980 [HPRD, KEA, PhosphoSite, SIGNOR, phosphoELM; PMID 8940173, 7537849, 7559478, 8550552]; Tyr1161 [HPRD, KEA, PhosphoSite, SIGNOR, phosphoELM; PMID 17016520, 18691976, 8940173, 8550552, 7493944]; Tyr1165 [BEL-Large-Corpus, HPRD, KEA, PhosphoSite, SIGNOR, phosphoELM; PMID 17016520, 17389395, 18691976, 20068231, 8940173, 8550552, 15212693, 7493944]; Tyr1166 [BEL-Large-Corpus, HPRD, KEA, PhosphoSite, RLIMS-P, SIGNOR, phosphoELM; PMID 8940173, 8550552, 15212693, 23472139, 7493944]; Tyr1346 [SIGNOR; PMID 7493944]
IKBKB: Tyr188 [KEA, PhosphoSite, REACH, SIGNOR, Sparser; PMID 12707358, 12645577, 15456896]; Tyr199 [KEA, PhosphoSite, REACH, SIGNOR, Sparser; PMID 12707358, 12645577, 15456896]
IKBKG: Tyr374 [PhosphoSite, REACH, SIGNOR; PMID 23131831]
INPPL1: Tyr986 [HPRD, KEA, Li2012, PhosphoSite, SIGNOR, dbPTM, phosphoELM; PMID 12235291, 16497976, 17389395, 18669648, 19901323, 12522270, 15592455, 17081983, 11349134, 15951569, 18083107, 19534553]; Tyr987 [HPRD, KEA, PhosphoSite, SIGNOR, phosphoELM; PMID 12235291, 16497976]
IQGAP1: Tyr1510 [PhosphoSite, SIGNOR; PMID 33087447]
IRF3: Tyr107 [SIGNOR; PMID 35468896]; Ser386 [SIGNOR; PMID 35468896]
ITGB3: Tyr773 [BEL-Large-Corpus, HPRD, KEA, Li2012, PhosphoSite, SIGNOR, phosphoELM; PMID 11723131, 18088087, 15699036, 8631894, 15212693, 18398066]; Tyr785 [HPRD, KEA, PhosphoSite, SIGNOR, phosphoELM; PMID 11723131, 18088087, 8631894]
ITGB7: Tyr753 [PhosphoSite]; Tyr758 [PhosphoSite]
JUP: Tyr644 [HPRD, KEA, NCI-PID, PhosphoSite, SIGNOR, Sparser; PMID 14517306, 23911551, 8081883]
KCNA3: Tyr135 [KEA, phosphoELM; PMID 11812778]; Tyr187 [KEA, PhosphoSite, SIGNOR, phosphoELM; PMID 11812778]; Tyr447 [KEA, phosphoELM; PMID 11812778]; Tyr499 [KEA, PhosphoSite, SIGNOR, phosphoELM; PMID 11812778]
KCNB1: Tyr128 [HPRD, KEA, PhosphoSite, SIGNOR; PMID 12615930, 19622611]
KCND3: Tyr108 [PhosphoSite, SIGNOR; PMID 22198508]
KCNJ1: Tyr337 [PhosphoSite, REACH, SIGNOR; PMID 12217858, 12556363, 25589264]
KDR: Tyr1175 [HPRD, PhosphoSite, REACH, SIGNOR, Sparser, phosphoELM; PMID 19050761, 34595377, 34703990]
KHSRP: Tyr317 [PhosphoSite]; Tyr583 [PhosphoSite]; Tyr688 [PhosphoSite]
KIF11: Tyr125 [PhosphoSite, REACH, Sparser; PMID 28646493, 33280275]; Tyr211 [PhosphoSite, REACH, Sparser; PMID 28646493, 33280275]; Tyr231 [PhosphoSite, REACH, Sparser; PMID 28646493, 33280275]
KIT: Tyr900 [HPRD, KEA, Li2012, PhosphoSite, SIGNOR, phosphoELM; PMID 12878163]
KLF16: Tyr10 [PhosphoSite, SIGNOR; PMID 22203677]
KNSTRN: Tyr87 [PhosphoSite]
KRAS: Tyr32 [PhosphoSite, REACH, SIGNOR, Sparser; PMID 34725361]; Tyr64 [PhosphoSite, REACH, SIGNOR; PMID 34725361]
KRT19: Tyr391 [PhosphoSite, SIGNOR, Sparser; PMID 21049038, 26157545]
L1CAM: Tyr1176 [PhosphoSite, Reactome, phosphoELM]
LASP1: Tyr171 [PhosphoSite, SIGNOR, Sparser; PMID 25622104, 32075106, 32872485, 19718473]
LDHA: Tyr10 [PhosphoSite, REACH, Sparser; PMID 28218905, 32673341]
LMNA: Tyr45 [PhosphoSite, SIGNOR, Sparser; PMID 34385357]
LPIN1: Tyr398 [PhosphoSite, SIGNOR; PMID 33203880]; Tyr413 [PhosphoSite, SIGNOR; PMID 33203880]; Tyr795 [PhosphoSite, SIGNOR, Sparser; PMID 33922580, 33203880]
LPP: Tyr244 [PhosphoSite]; Tyr300 [PhosphoSite]; Tyr301 [PhosphoSite]
LRP1: Tyr4473 [PhosphoSite, SIGNOR; PMID 18381291]; Tyr4507 [HPRD, KEA, Li2012, PhosphoSite, SIGNOR, phosphoELM; PMID 11854294, 12789267]
MAPKAPK5: Tyr188 [REACH, SIGNOR, Sparser; PMID 26042227]; Tyr216 [REACH, SIGNOR, Sparser; PMID 26042227]
MAPRE1: Tyr247 [PhosphoSite, RLIMS-P, SIGNOR, Sparser; PMID 27698945, 32139394]
MAPT: Tyr18 [PhosphoSite, REACH, Sparser; PMID 17047312, 20609109, 22482453]
MDM2: Tyr281 [PhosphoSite, REACH, Sparser; PMID 29331584, 33557090, 33670160]; Tyr302 [PhosphoSite, REACH, Sparser; PMID 29331584, 33557090, 33670160]
MEGF10: Tyr1030 [PhosphoSite]
MMP14: Tyr573 [PhosphoSite, REACH, SIGNOR, Sparser; PMID 17389600, 22823952, 24077283, 27116935]
MPZL1: Tyr241 [BEL-Large-Corpus, HPRD, KEA, PhosphoSite, SIGNOR, phosphoELM; PMID 10681522, 11751924, 20068231, 15212693]; Tyr263 [BEL-Large-Corpus, HPRD, KEA, Li2012, PhosphoSite, SIGNOR, phosphoELM; PMID 10681522, 11751924, 17016520, 18578522, 18669648, 18707149, 19664994, 20068231, 15212693]
MUC1: Tyr1229 [BEL-Large-Corpus, KEA, Li2012, PhosphoSite, SIGNOR, phosphoELM; PMID 11152665, 11483589, 14521915, 15212693]
MYD88: Tyr58 [SIGNOR; PMID 35003083]
MYH9: Tyr158 [PhosphoSite]
MYLK: Tyr464 [KEA, PhosphoSite, REACH, SIGNOR, Sparser, dbPTM; PMID 12408982, 11113114, 20861316, 29057883]; Tyr471 [KEA, PhosphoSite, SIGNOR, dbPTM; PMID 12408982, 11113114]
NCKIPSD: Tyr161 [PhosphoSite]; Tyr227 [PhosphoSite]
NDFIP2: Tyr151 [dbPTM; PMID 20534535]; Tyr167 [PhosphoSite, dbPTM; PMID 20534535]; Tyr171 [PhosphoSite, dbPTM; PMID 20534535]; Tyr177 [dbPTM; PMID 20534535]
NDUFV2: Tyr193 [PhosphoSite, REACH, SIGNOR, Sparser; PMID 22823520]
NECTIN2: Tyr505 [KEA, SIGNOR; PMID 10962558]
NEDD4: Tyr43 [PhosphoSite, SIGNOR; PMID 25292214]; Tyr111 [PhosphoSite]; Tyr332 [PhosphoSite]; Tyr585 [PhosphoSite, SIGNOR; PMID 25292214]; Tyr647 [PhosphoSite]
NELFCD: Tyr6 [PhosphoSite]; Tyr14 [SIGNOR; PMID 22238675]
NFE2L2: Tyr576 [PhosphoSite, REACH, Sparser; PMID 27230643, 27233051, 31561501]
NFKBIA: Tyr42 [HPRD, KEA, Li2012, NCI-PID, PhosphoSite, REACH, RLIMS-P, SIGNOR, Sparser, phosphoELM; PMID 12429743, 8797825, 9792645, 12432072, 14991073, 18675321, 21459462, 24101387, 24216290, 24637265, 25671697, 34459125]
NOS2: Tyr151 [PhosphoSite, RLIMS-P, SIGNOR; PMID 19875457, 20015194]; Tyr1055 [PhosphoSite, RLIMS-P, Sparser; PMID 20015194]
NOS3: Tyr81 [REACH, SIGNOR, Sparser; PMID 19342700, 32653904]
NOXA1: Tyr110 [PhosphoSite, REACH, RLIMS-P, SIGNOR, Sparser; PMID 20943948, 22581922, 29262595, 32456226]
NPHP1: Tyr721 [PhosphoSite, REACH, SIGNOR, Sparser, dbPTM; PMID 21357692]; Tyr722 [PhosphoSite]
NR1H4: Tyr77 [PhosphoSite]
NRAS: Tyr32 [PhosphoSite]
OCLN: Tyr398 [PhosphoSite, REACH, Sparser; PMID 24349408, 25377781, 28619516]; Tyr402 [PhosphoSite, REACH, Sparser; PMID 24349408, 28619516]
PAG1: Tyr317 [PhosphoSite]
PAK2: Tyr130 [HPRD, KEA, PhosphoSite, SIGNOR, phosphoELM; PMID 12215529]
PANX1: Tyr199 [PhosphoSite, REACH, SIGNOR, Sparser; PMID 26242575, 30814251]; Tyr309 [PhosphoSite]
PBK: Tyr74 [PhosphoSite, REACH, RLIMS-P, SIGNOR, Sparser; PMID 27016416]; Tyr272 [PhosphoSite, REACH, RLIMS-P, SIGNOR, Sparser; PMID 27016416]
PDCD6IP: Tyr319 [HPRD, KEA, REACH, SIGNOR; PMID 15557335, 30824759]; Tyr324 [HPRD, PhosphoSite]
PDHA1: Tyr289 [PhosphoSite, REACH, SIGNOR, Sparser; PMID 26848621]
PDK1: Tyr376 [KEA; PMID 1148133]
PDPK1: Tyr9 [BEL-Large-Corpus, HPRD, KEA, PhosphoSite, REACH, RLIMS-P, SIGNOR, Sparser, dbPTM, phosphoELM; PMID 11481331, 12738763, 15302935, 16314505, 14585963, 15212693, 19591923]; Tyr246 [HPRD, KEA; PMID 11481331, 15302935]; Tyr249 [KEA; PMID 11481331, 15302935]; Tyr358 [KEA; PMID 11481331]; Tyr373 [HPRD, KEA, PhosphoSite, RLIMS-P, SIGNOR, dbPTM, phosphoELM; PMID 11481331, 1148133, 15302935, 14585963, 20643654, 16314505]; Tyr376 [BEL-Large-Corpus, KEA, PhosphoSite, SIGNOR, dbPTM, phosphoELM; PMID 1148133, 11481331, 15302935, 15212693, 20643654, 14585963, 16314505]; Tyr485 [HPRD, KEA, PhosphoSite; PMID 11481331]
PELP1: Tyr920 [PhosphoSite, REACH, RLIMS-P; PMID 20460518, 24967003]
PFN1: Tyr129 [HPRD, PhosphoSite, REACH, Sparser, phosphoELM; PMID 23000962]
PIK3R1: Tyr307 [KEA; PMID 15592455, 8385099]; Tyr337 [KEA; PMID 15592455, 8385099]; Tyr607 [BEL-Large-Corpus, HPRD, KEA, Li2012, PhosphoSite, phosphoELM; PMID 15592455, 8385099, 15212693]
PIP5K1C: Tyr649 [PhosphoSite, RLIMS-P, SIGNOR; PMID 15738269]
PKD1: Tyr4237 [PhosphoSite, RLIMS-P; PMID 11274246]
PKP3: Tyr195 [PhosphoSite, SIGNOR; PMID 25501895]
PLCG1: Tyr783 [HPRD, KEA, PhosphoSite, REACH, Reactome, SIGNOR, Sparser, phosphoELM; PMID 16497976, 1689310, 17016520, 17389395, 20068231, 7682059, 8657103, 8885868, 12601080, 16038803, 16126727, 16153436, 1708307, 17531443, 34143834]
PLCG2: Tyr753 [HPRD, KEA, PhosphoSite, phosphoELM; PMID 11507089, 11606584, 12181444, 15144186]; Tyr759 [HPRD, KEA, Li2012, PhosphoSite, phosphoELM; PMID 11507089, 11606584, 12181444, 14656219, 7682059]
PLD2: Tyr511 [PhosphoSite, REACH; PMID 21936578]
PLEKHG2: Tyr489 [PhosphoSite, RLIMS-P, SIGNOR, Sparser; PMID 24378532]
PLSCR1: Tyr69 [BEL-Large-Corpus, HPRD, KEA, Li2012, PhosphoSite, SIGNOR, phosphoELM; PMID 11390389, 12871937, 15212693]; Tyr74 [HPRD, KEA, Li2012, PhosphoSite, SIGNOR, Sparser, phosphoELM; PMID 11390389, 12871937, 23259795]
PPP2CA: Tyr307 [PhosphoSite, Reactome, SIGNOR, phosphoELM; PMID 23796501]
PRC1: Tyr464 [PhosphoSite]
PRKAA2: Tyr179 [SIGNOR; PMID 34673141]
PRKCD: Tyr64 [KEA, REACH; PMID 11927579, 15191537, 28637715]; Tyr313 [HPRD, NCI-PID, PhosphoSite, REACH, RLIMS-P, Sparser, phosphoELM; PMID 10319993, 18550549, 19138410, 19366211, 19632318, 20082316, 22689788, 23329791, 23329794, 26876198, 27203386, 27433023, 29422059, 29452094, 30048755, 30195712, 33932405]; Tyr334 [HPRD, PhosphoSite, REACH, RLIMS-P, SIGNOR, phosphoELM; PMID 17658731, 18550549]; Tyr567 [KEA, REACH; PMID 17570831, 15191537]
PRKCI: Tyr265 [HPRD, KEA, SIGNOR, dbPTM, phosphoELM; PMID 11713277, 11891849]; Tyr280 [HPRD, KEA, SIGNOR, dbPTM, phosphoELM; PMID 11713277]; Tyr334 [HPRD, KEA, SIGNOR, dbPTM, phosphoELM; PMID 11713277]
PRKD1: Tyr95 [KEA, PhosphoSite, SIGNOR, Sparser, phosphoELM; PMID 17804414, 28174535, 28361035, 29933512]; Tyr432 [HPRD, KEA, PhosphoSite, SIGNOR, phosphoELM; PMID 12637538]; Tyr463 [HPRD, KEA, PhosphoSite, REACH, SIGNOR, Sparser, phosphoELM; PMID 12637538, 12505989, 29933512]; Tyr502 [HPRD, KEA, PhosphoSite, SIGNOR, phosphoELM; PMID 12637538]

Enzyme: SRC (part 2 of 3)
Protein name: Proto-oncogene tyrosine-protein kinase Src